Simplified representation of KEGG flavonoid pathway
Network Analysis Combining Proteomics and Metabolomics Reveals New Insights Into Early Responses of Eucalyptus grandis During Rust Infection. Alline Sekiya, et al. Front Plant Sci. 2020;11:604849. PMC7817549, FIGURE 9

Simplified representation of KEGG flavonoid pathway. Enzymes identified in protein modules are highlighted in red according to their response within each genotype and protein-module assessed. Resistant-R3 and susceptible-S4 genotypes are indicated with square and circle shapes, respectively. Protein modules were represented by their module colors. e.c. numbers correspond to: e.c. 5.5.1.6—chalcone-flavanone isomerase; e.c. 1.14.20.6—flavonol synthase; e.c. 2.3.1.74—chalcone synthase; e.c. 2.3.1.133—shikimate O-hydroxycinnamoyltransferase. Enzymes and related precursors and products, which are not present in “R” and “S” protein modules, were removed.
